Illustration of how loss of cell–cell adhesion triggers cell migration
Loss of cell–cell adhesion triggers cell migration through Rac1-dependent ROS generation. Yu-Hsuan Chen, et al. Life Sci Alliance. 2023 Feb;6(2):e202201529. PMC9711860, F7

Tiam1 is localized at cell–cell junctions and important for establishment and maintenance of these structures. Upon loss of cell–cell adhesion, Tiam1 is released from cell–cell junctions and activates Rac1, which then serves as a major molecular switch to turn on the cellular “migratory machinery” through NOX-mediated ROS generation. The ROS–Src–STAT3 signaling pathway that leads to vimentin expression is important for cell migration.

Automatic matches of the figure's words to Homo sapiens gene names (unchecked): RAC1, TIAM1, SRC, STAT3, NOX1, VIM
